N-phosphocreatinate(2-) (Homo sapiens): relations recorded in HumanCyc
Pathway Commons derived these pairs by rule from the database's reactions. Any PMIDs belong to those reactions, and may not test the pair.

N-phosphocreatinate(2-) is used to produce creatinine [PMID 3997888, 20238607].